loxl3b (ZFIN:ZDB-GENE-030131-8210)
Organism: Danio rerio
Type: Gene Ontology causal activity model

Annotated activities:
- loxl3b acts causally upstream of or within embryonic viscerocranium morphogenesis [PMID 21244857]